Possible Homo sapiens genes, matched automatically to the figure's text: KEAP1, BAX, BCL2, TNF, IL1B, IL6, BDNF

Caption: Roles and mechanisms of PCA in neuroprotection-related signaling pathways. Antioxidant activity, anti-inflammatory modulation, anti-apoptotic regulation, mitochondrial protection and homeostasis maintenance of PCA are summarized. PCA, protocatechuic acid; TNF-α, tumor necrosis factor-α; IL, interleukin-6; IκB, inhibitor of nuclear factor-κB; NF-κB, nuclear factor-κB; AKT, protein kinase B; MAPK, mitogen-activated protein kinases; ERK, extracellular regulated protein kinases; PI3K, phosphatidylinositol-4,5-bisphosphate 3-kinase; α-syn, α-synuclein; Aβ, amyloid-β; BDNF, brain-derived neurotrophic factor; TrkB, tropomyosin receptor kinase B; ROS, reactive oxygen species
Paper: Elucidating the multitarget neuroprotective mechanisms of protocatechuic acid in neurological disorders (Review). Xiaoyan Xue, et al. Mol Med Rep. 2026 Jul;34(1). PMC13261331, F2
Pathway figure: Roles and mechanisms of PCA in neuroprotection-related signaling pathways
